A KEGG ortholog group

Pathways:
Neuroactive ligand-receptor interaction (map04080)
Hormone signaling (map04081)
Neuroactive ligand signaling (map04082)

Functional classification:
KEGG Orthology (KO) > Brite Hierarchies > Protein families: signaling and cellular processes > Transporters
Transporters > Other transporters > Pores ion channels

This ortholog is proenkephalin A.
KEGG ortholog K18832
Symbol: PENK

Genes in model organisms:
Homo sapiens (human): PENK
Mus musculus (house mouse): Penk
Rattus norvegicus (rat): Penk
Danio rerio (zebrafish): penka

Cross-references:
GO: 0001515
TC: 1.C.89.1.2

References:
Comb M et al. Primary structure of the human Met- and Leu-enkephalin precursor and its mRNA. Nature 295:663-6 (1982) PMID:7057924
